MPO (myeloperoxidase)
Signalling relations curated in SPIKE. Organism: Homo sapiens.

- Upstream: CEBPA activates (+) MPO by transcription regulation [Rosmarin 2005, PMID 15676205]
- Upstream: RUNX1 activates (+) MPO by transcription regulation [Rosmarin 2005, PMID 15676205]
- Upstream: RARA regulates (effect not stated) MPO by transcription regulation [Piedrafita 1996, PMID 8662930]